Pathway figure: Correlation between characteristics and pharmacological effects of monoterpene glycosides and tannins in Radix Paeoniae Alba
Paper: The correlation between characteristics and pharmacological effects of monoterpene glycosides and tannins in Radix Paeoniae Alba. Qitong Zheng, et al. J Pharm Anal. 2026 Mar;16(3). PMC13018857, F7

Caption: Paeoniflorin (PF) activates the fibroblast growth factor-2 (FGF-2)/FGF receptor 1 (FGFR1) signaling pathway, suppresses nuclear factor-kappa B (NF-κB) signaling transduction, and attenuates microglial activation in the hippocampus, thereby ameliorating depressive symptoms. LPS: lipopolysaccharide; TLR-4: Toll-like receptor 4; NLRP3: NLR family pyrin domain containing 3
